Oxidative phosphorylation in Cereibacter sphaeroides
Subsystem of Imam2013 - Metabolic network in Rhodobacter sphaeroides (iRsp1140) (BioModels MODEL1304240000), a genome-scale metabolic model of Cereibacter sphaeroides. It holds 11 reactions and 66 genes.

- Ubiquinone [cytosol] + NADH [cytosol] + 5 H [cytosol] <-> Ubiquinol [cytosol] + NAD [cytosol] + 4 H [periplasm]. putative NADH dehydrogenase I and II, encoded by (RSP_0100 and RSP_0101 and RSP_0102 and RSP_0103 and RSP_0104 and RSP_0105 and RSP_0106 and RSP_0107 and RSP_0108 and RSP_0109 and RSP_0110 and RSP_0111 and RSP_0112) or (RSP_2512 and RSP_2513 and RSP_2514 and RSP_2515 and RSP_2516 and RSP_2518 and RSP_2521 and RSP_2522 and RSP_2523 and RSP_2525 and RSP_2526 and RSP_2527 and RSP_2529 and RSP_2530).
- Ubiquinol [cytosol] + 0.5 Oxygen [cytosol] + 2 H [cytosol] -> Ubiquinone [cytosol] + H2O [cytosol] + 2 H [periplasm]. Qox quinol, encoded by RSP_3097 and RSP_3098.
- ADP [cytosol] + 4 H [periplasm] + Orthophosphate [cytosol] <-> ATP [cytosol] + 3 H [cytosol] + H2O [cytosol]. F0F1 ATP synthase subunit epsilon, encoded by (RSP_2300 and RSP_2299 and RSP_2298 and RSP_2297 and RSP_2296 and RSP_1038 and RSP_1037 and RSP_1039 and (RSP_1035 or RSP_1036 or RSP_7012)) or (RSP_3933 and RSP_3931 and RSP_3930 and RSP_3929 and RSP_3936 and RSP_3935 and RSP_1037 and (RSP_1035 or RSP_1036 or RSP_7012)).
- Diphosphate + H2O -> 2 Orthophosphate + H in the cytosol. putative manganese-dependent inorganic pyrophosphatase, encoded by RSP_2307.
- ATP + Orthophosphate -> ADP + Diphosphate in the cytosol. polyphosphate kinase, encoded by RSP_0781.
- Ubiquinone + FADH2 <-> Ubiquinol + FAD in the cytosol. electron transfer flavoprotein-ubiquinone oxidoreductase, encoded by RSP_1777.
- NADP + ReducedFMN <-> NADPH + 2 H + FMN in the cytosol. NADPH-dependent FMN reductase, encoded by RSP_3069.
- NADPH + H + Ubiquinone -> NADP + Ubiquinol in the cytosol. NAD(P)H -dependent quinone oxidoreductase, encoded by RSP_3381.
- Dimethylsulfoxide [periplasm] + Ubiquinol [cytosol] -> Dimethylsulfide [periplasm] + Ubiquinone [cytosol] + H2O [cytosol]. DMSO/TMAO-reductase, encoded by RSP_3046 and RSP_3047 and RSP_3048.
- Ubiquinol [cytosol] + 2 Ferricytochromec [cytosol] + 2 H [cytosol] <-> Ubiquinone [cytosol] + 2 Ferrocytochromec [cytosol] + 4 H [periplasm]. ubiquinol-cytochrome c reductase, iron-sulfur protein, encoded by RSP_1396 and RSP_1395 and RSP_1394.
- 4 Ferrocytochromec [cytosol] + Oxygen [cytosol] + 8 H [cytosol] -> 4 Ferricytochromec [cytosol] + 2 H2O [cytosol] + 4 H [periplasm]. cytochrome c oxidase, aa3 type/ cbb3-type cytochrome c oxidase, encoded by (RSP_1877 and RSP_1826 and RSP_1829) or (RSP_0117 and RSP_0118 and RSP_1829) or (RSP_0696 and RSP_0695 and RSP_0694 and RSP_0693).